Reactions and enzymes of one metabolic pathway
- no enzyme assigned; L-fucose mutarotase (EC 5.1.3.29) [Homo sapiens FUOM; Mus musculus Fuom; Escherichia coli K-12 fucU]: alpha-L-fucopyranose = beta-L-fucopyranose
   note: natural substrates
   ids: MetaCyc RXN0-5298,TRANS-RXN-20; BRENDA BR50900
- 2,4-didehydro-3-deoxy-L-rhamnonate hydrolase (EC 3.7.1.26): 2,4-didehydro-3-deoxy-L-rhamnonate + H2O = pyruvate + (S)-lactate
   note: natural substrates
   ids: MetaCyc RXN-12096; BRENDA BR53051
- D-threo-aldose 1-dehydrogenase (EC 1.1.1.122) [Homo sapiens HSD17B14; Mus musculus Hsd17b14]; D-arabinose 1-dehydrogenase (NADP+) (EC 1.1.1.427);  (EC 1.1.1.ey): fuconolactone + NADPH + H+ = L-fucose + NADP+
   note: natural substrates
   ids: MetaCyc RXN-22637; BRENDA BS373225
-  (EC 3.1.1);  (EC 3.1.1.am): L-Fucono-1,5-lactone + H2O <=> L-Fuconate
   note: natural substrates
   ids: MetaCyc RXN-22640
- no enzyme assigned: L-fucono-1,5-lactone = L-fucono-1,4-lactone
   note: natural substrates
   ids: MetaCyc RXN-22638
- L-fuconate dehydratase (EC 4.2.1.68) [Homo sapiens ENOSF1]: L-fuconate = 2-dehydro-3-deoxy-L-fuconate + H2O
   note: natural substrates
   ids: KEGG R03688; MetaCyc L-FUCONATE-HYDRATASE-RXN; SABIO-RK 3452; BRENDA BR3403
-  (EC 3.1.1.am): L-fucono-1,4-lactone + H2O = L-fuconate + H+
   note: natural substrates
   ids: MetaCyc RXN-22639
-  (EC 1.1.1);  (EC 1.1.1.ex): 2-Dehydro-3-deoxy-L-fuconate + NAD+ <=> 2,4-Diketo-3-deoxy-L-fuconate + NADH + H+
   note: natural substrates
   ids: MetaCyc RXN-22641
Gene names in square brackets are Swiss-Prot proteins with that EC number.

Pathway: L-fucose degradation II (MetaCyc pathway; reactions matched in BKMS-react)